# V-type proton ATPase subunit G 2 (gene ATP6V1G2, UniProt O95670, HMDBP01274, locus 6p21.3); also called V-ATPase 13 kDa subunit 2, V-ATPase subunit G 2, Vacuolar proton pump subunit G 2

Organism: Homo sapiens
Type: enzyme
Location: Melanosome
General function: Involved in hydrolase activity, acting on acid anhydrides, catalyzing transmembrane movement of substances
Specific function: Catalytic subunit of the peripheral V1 complex of vacuolar ATPase (V-ATPase). V-ATPase is responsible for acidifying a variety of intracellular compartments in eukaryotic cells
Domains: V-ATPase_G (PF03179)

## Associated metabolites
Adenosine triphosphate; ADP; Phosphate; Water

## Gene Ontology
Component: vacuolar proton-transporting v-type atpase complex; proton-transporting v-type atpase complex; proton-transporting two-sector atpase complex; protein complex; macromolecular complex
Function: hydrolase activity, acting on acid anhydrides, catalyzing transmembrane movement of substances; hydrolase activity; catalytic activity; hydrolase activity, acting on acid anhydrides
Process: establishment of localization; transport; hydrogen transport; proton transport

## References
PMID 14574404, PMID 17081065, PMID 12384298, PMID 10202016